# Bhlhe40 (basic helix-loop-helix family, member e40)

Organism: Mus musculus
Source: TRRUST v2
Content: regulatory links found by sentence-based text mining and checked by hand

Activated targets (1):
- Il2ra (interleukin 2 receptor, alpha chain): PMID 21057086
